EC 2.7.1.180: FAD:protein FMN transferase (BRENDA)
Reaction: FAD + [protein]-L-threonine = [protein]-FMN-L-threonine + AMP
Class: Transferases > Transferring phosphorus-containing groups > Phosphotransferases with an alcohol group as acceptor
Synonyms: apbE, ApbE1, ApbE2, FAD:threonine flavin transferases, flavin transferase, Mg2+-dependent FAD:protein FMN transferase

Bertsova, Y.V.; Kostyrko, V.A.; Baykov, A.A.; Bogachev, A.V. Localization-controlled specificity of FAD:threonine flavin transferases in Klebsiella pneumoniae and its implications for the mechanism of Na+-translocating NADH:quinone oxidoreductase (2014), Biochim. Biophys. Acta, 1837, 1122-1129.
Organisms: Klebsiella pneumoniae, Klebsiella pneumoniae 204, Klebsiella pneumoniae 342
Protein: apbE1 (B5XP00), apbE2 (B5XRA9) [Klebsiella pneumoniae]; apbE1 (B5XP00) [Klebsiella pneumoniae 204]; apbE2 (B5XRA9) [Klebsiella pneumoniae 342]
Natural substrates and products: FAD + [protein]-L-threonine -> [protein]-FMN-L-threonine + AMP [Klebsiella pneumoniae, Klebsiella pneumoniae 204, Klebsiella pneumoniae 342]
Function: malfunction (lesion in the ApbE1 gene in results in inactive Na+-translocating NADH:quinone oxidoreductase, but cytoplasmic fumarate reductase activity remains unchanged) [Klebsiella pneumoniae]; malfunction (lesion in the ApbE2 gene in results in inactive cytoplasmic fumarate reductase, but Na+-translocating NADH:quinone oxidoreductase activity remains unchanged) [Klebsiella pneumoniae]
Localisation: cytoplasm (isoform ApbE2) [Klebsiella pneumoniae]; periplasm (isoform ApbE1) [Klebsiella pneumoniae]
Names used: ApbE1 (isoform) [Klebsiella pneumoniae]; ApbE2 (isoform) [Klebsiella pneumoniae]; FAD:threonine flavin transferases [Klebsiella pneumoniae]

Bertsova, Y.V.; Fadeeva, M.S.; Kostyrko, V.A.; Serebryakova, M.V.; Baykov, A.A.; Bogachev, A.V. Alternative pyrimidine biosynthesis protein ApbE is a flavin transferase catalyzing covalent attachment of FMN to a threonine residue in bacterial flavoproteins (2013), J. Biol. Chem., 288, 14276-14286.
Organisms: Vibrio harveyi, Vibrio harveyi R3
Natural substrates and products: FAD + [protein]-L-threonine -> [protein]-FMN-L-threonine + AMP [Vibrio harveyi, Vibrio harveyi R3]
Substrates and products: no activity with FMN [Vibrio harveyi, Vibrio harveyi R3]
Metals and ions: Mg2+ (dependent on) [Vibrio harveyi]
Function: malfunction (enzyme inactivation results in a complete loss of the quinone reductase activity of Na+-translocating NADH:quinone oxidoreductase) [Vibrio harveyi]; physiological function (ApbE is a modifying enzyme involved in the maturation of flavoproteins. ApbE is the only protein factor required for flavinylation of subunit NqrC in Na+-translocating NADH:quinone oxidoreductase) [Vibrio harveyi]
Cloning: expressed in ApbE1-deficient Klebsiella pneumoniae cells [Vibrio harveyi]
Names used: apbE [Vibrio harveyi]; Mg2+-dependent FAD:protein FMN transferase [Vibrio harveyi]

Kostyrko, V.A.; Bertsova, Y.V.; Serebryakova, M.V.; Baykov, A.A.; Bogachev, A.V. NqrM (DUF539) protein is required for maturation of bacterial Na+-translocating NADH:quinone oxidoreductase (2016), J. Bacteriol., 198, 655-663.
Organisms: Vibrio harveyi, Vibrio harveyi ATCC 33843
Protein: AL538_05640 (A0A3A1Q8E8) (gene apbE) [Vibrio harveyi, Vibrio harveyi ATCC 33843]
Natural substrates and products: enzyme ApbE covalently attaches flavin residues to threonine residues of Na+-translocating NADH:quinone oxidoreductase maturation, Na+-NQR [Vibrio harveyi, Vibrio harveyi ATCC 33843]
Function: physiological function (Na+-translocating NADH:quinone oxidoreductase maturation involves covalent attachment of flavin mononucleotide (FMN) residues, catalyzed by flavin transferase encoded by the nqr-associated apbE gene) [Vibrio harveyi]
Cloning: gene apbE, encoded in the nqr operon, recombinant expression of the gene alone or associated with the nqr operon in Escherichia coli strain ANN091. The Coexpression of Vibrio harveyi nqr operon and apbE gene in Escherichia coli fails to produce Na+-NQR capable of Na+-dependent quinone reduction. Production of Vibrio harveyi Na+-NQR capable of quinone reduction in Escherichia coli critically depends on the presence of the Vibrio harveyi ApbE and NqrM1 proteins [Vibrio harveyi]
Names used: apbE (gen ename) [Vibrio harveyi]; flavin transferase [Vibrio harveyi]

Deka, R.K.; Brautigam, C.A.; Liu, W.Z.; Tomchick, D.R.; Norgard, M.V. Molecular insights into the enzymatic diversity of flavin-trafficking protein (Ftp; formerly ApbE) in flavoprotein biogenesis in the bacterial periplasm (2016), MicrobiologyOpen, 5, 21-38 .
Organisms: Escherichia coli, Treponema pallidum, Treponema pallidum Nichols, Vibrio cholerae serotype O1, Vibrio cholerae serotype O1 ATCC 39541, Vibrio cholerae serotype O1 Classical Ogawa 395, Vibrio cholerae serotype O1 O395
Protein: apbE (P0AB85) [Escherichia coli]; apbE (O83774) [Treponema pallidum, Treponema pallidum Nichols]; apbE (A5F5Y3) [Vibrio cholerae serotype O1, Vibrio cholerae serotype O1 ATCC 39541, Vibrio cholerae serotype O1 Classical Ogawa 395, Vibrio cholerae serotype O1 O395]
Natural substrates and products: FAD + L-threonyl-[protein] -> AMP + FMN-L-threonyl-[protein] + H+ [Treponema pallidum, Escherichia coli, Vibrio cholerae serotype O1, Vibrio cholerae serotype O1 Classical Ogawa 395, Vibrio cholerae serotype O1 ATCC 39541, Treponema pallidum Nichols, Vibrio cholerae serotype O1 O395]; FAD + [protein]-L-threonine -> [protein]-FMN-L-threonine + AMP [Escherichia coli]
Substrates and products: FAD + L-threonyl-[NqrC protein] -> AMP + FMN-L-threonyl-[NqrC protein] + H+ [Treponema pallidum, Escherichia coli, Vibrio cholerae serotype O1, Vibrio cholerae serotype O1 Classical Ogawa 395, Vibrio cholerae serotype O1 ATCC 39541, Vibrio cholerae serotype O1 O395]; FAD + L-threonyl-[protein] -> AMP + FMN-L-threonyl-[protein] + H+ (RnfG_Ec subunit of the Rnf_Ec-redox system of Escherichia coli) [Treponema pallidum, Treponema pallidum Nichols]; FAD + L-threonyl-[RnfG protein] -> AMP + FMN-L-threonyl-[RnfG protein] + H+ (RnfG subunit of the Rnf redox system) [Treponema pallidum, Escherichia coli, Vibrio cholerae serotype O1, Vibrio cholerae serotype O1 Classical Ogawa 395, Vibrio cholerae serotype O1 ATCC 39541, Vibrio cholerae serotype O1 O395]; FAD + L-threonyl-[Shewanella oneidensis NqrC protein] -> AMP + FMN-L-threonyl-[Shewanella oneidensis NqrC protein] + H+ (a high-resolution structure of the Ftp-mediated flavinylated protein of Shewanella oneidensis NqrC identifies an essential lysine in phosphoester-threonyl-FMN bond formation in the posttranslationally modified flavoproteins) [Escherichia coli]; FAD + [periplasmic redox-carrying protein RnfG_Ec]-L-threonine -> [periplasmic redox-carrying protein RnfG_Ec]-FMN-L-threonine + AMP (flavinylating via the metal-dependent covalent attachment of FMN) [Escherichia coli]; FAD + [Shewanella oneidensis protein NqrC]-L-threonine -> [Shewanella oneidensis protein NqrC]-FMN-L-threonine + AMP (a subunit (NqrC) of a cytoplasmic membrane redox system (Nqr), detection of an essential lysine residue in phosphoester-threonyl-FMN bond formation in the posttranslationally modified flavoprotein) [Escherichia coli]; the flavin-trafficking protein (Ftp) catalyzes the transfer of the FMN moiety of FAD and its covalent binding to the hydroxyl group of a threonine residue in a target flavoprotein (EC 2.7.1.180). The enzyme is capable of flavinylating periplasmic redox-carrying proteins (e.g., RnfG_Ec) via the metal-dependent covalent attachment of FMN. A single amino acid substitution Y60N converts it from an FAD-binding protein to a Mg2+-dependent FAD diphosphatase (Ftp_Tp-like) (EC 3.6.1.18). The engineered protein variant (Ftp_EcY60A) shows Mg2+-dependent FAD diphosphatase activity, but also retains its Mg2+-dependent FMN transferase (EC 2.7.1.180) activity on the protein substrate, indicating that the protein variant enzyme has dual activity. The Ftp_EcY60A protein variant binds FAD, yet rapidly hydrolyzes it and the product FMN dissociates. Substrate binding structures, detailed overview [Escherichia coli]; the flavin-trafficking protein (Ftp) catalyzes the transfer of the FMN moiety of FAD and its covalent binding to the hydroxyl group of a threonine residue in a target flavoprotein (EC 2.7.1.180). The enzyme is capable of flavinylating periplasmic redox-carrying proteins (e.g., RnfG_Ec) via the metal-dependent covalent attachment of FMN. It also displays FAD diphosphatase activity in vitro, hydrolyzing FAD into FMN and AMP (EC 3.6.1.18). Substrate binding structures, detailed overview [Treponema pallidum, Treponema pallidum Nichols]; the Escherichia coli enzyme shows no Mg2+-dependent FAD pyrophosphatase (EC 3.6.1.18) activity [Escherichia coli]
Metals and ions: Ca2+ (presence of a Ca2+ ion in metal site 1 in the apo form of mutant Ftp_EcY60N, the Ca2+ ion serves a role in properly positioning substrate and protein residues) [Escherichia coli]; Mg2+ (dependent on, metal-dependent enzyme) [Treponema pallidum, Vibrio cholerae serotype O1]; Mg2+ (dependent on, metal-dependent enzyme, bimetal center in the crystal structure of Escherichia coli Ftp) [Escherichia coli]; Mg2+ (required, dependent on, Mg2+ ion is directly involved in catalysis. A single metal ion is bound in the wild-type enzyme and mutant Ftp_EcE169K structures. The inhibited mutant Ftp_EcY60N contains a bimetal Mg2+ center) [Escherichia coli]; identification of a bimetal center in the crystal structure of Escherichia coli Ftp (Ftp_Ec) [Escherichia coli]
Inhibitors (-): ADP (the Ftp_EcY60N enzyme mutant displays FAD diphosphatase activity that is inhibited by ADP) [Escherichia coli]; EDTA [Escherichia coli, Treponema pallidum, Vibrio cholerae serotype O1]
KM: single-turnover kinetics [Escherichia coli]
Function: evolution (there likely are two classes of Ftps, one associated with FAD-binding and the other with FAD hydrolysis) [Treponema pallidum, Escherichia coli, Vibrio cholerae serotype O1]; malfunction (a single amino acid substitution Y60N converts it from an FAD-binding protein to a Mg2+-dependent FAD diphosphatase (Ftp_Tp-like). The engineered protein variant (Ftp_EcY60A) shows Mg2+-dependent FAD diphosphatase activity, but also retains its Mg2+-dependent FMN transferase (EC 2.7.1.180) activity on the protein substrate, indicating that the protein variant enzyme has dual activity) [Escherichia coli]; malfunction (a single amino acid substitution converts it from an FAD-binding protein to a Mg2+-dependent FAD diphosphatase (Ftp_Tp-like, EC 3.6.1.18)) [Escherichia coli]; the critical residue that contacts the isoalloxazine ring of FAD, is a tyrosine residue in the FAD-binding Ftps [Treponema pallidum]; the critical residue that contacts the isoalloxazine ring of FAD, is a tyrosine residue in the FAD-binding Ftps. FAD binding structure involving residue K207, overview [Escherichia coli]; physiological function (the flavin-trafficking protein (Ftp) catalyzes the transfer of the FMN moiety of FAD to a threonine residue in a target flavoprotein. Both types of Ftps are capable of flavinylating periplasmic redox-carrying proteins (e.g., RnfG_Ec) via the metal-dependent covalent attachment of FMN. Possible mechanism by which flavoproteins are generated, overview) [Escherichia coli, Vibrio cholerae serotype O1]; physiological function (the flavin-trafficking protein (Ftp) in the syphillis spirochete Treponema pallidum (Ftp_Tp) is a bacterial metal-dependent FAD diphosphatase that hydrolyzes FAD into AMP and FMN in the periplasm. Both types of Ftps are capable of flavinylating periplasmic redox-carrying proteins (e.g., RnfG_Ec) via the metal-dependent covalent attachment of FMN. Possible mechanism by which flavoproteins are generated, overview) [Treponema pallidum]; physiological function (the enzyme flavinylate the redox subunit, NqrC, via its metal-dependent FMN transferase activity) [Escherichia coli]
Localisation: periplasm [Treponema pallidum, Escherichia coli]
Variants: E169K (site-directed mutagenesis of the probabale catalytic site residue, the Ftp_EcE169K protein variant does not show binding of FAD, inactive mutant) [Escherichia coli]; E169K (site-directed mutagenesis, mutation of the active-site residue results in loss of FAD binding capability) [Escherichia coli]; K207A (site-directed mutagenesis, the mutant exhibits no detectable in vitro flavinylation activity) [Escherichia coli]; Y60A (site-directed mutagenesis, the engineered protein variant (Ftp_EcY60A) shows Mg2+-dependent FAD diphosphatase activity, but also retains its Mg2+-dependent FMN transferase (EC 2.7.1.180) activity on the protein substrate, indicating that the protein variant enzyme has dual activity) [Escherichia coli]; Y60N (site-directed mutagenesis, a single amino acid substitution converts it from an FAD-binding protein to a Mg2+-dependent FAD diphosphatase (Ftp_Tp-like)) [Escherichia coli]; Y60N (site-directed mutagenesis, the single amino acid substitution converts it from an FAD-binding protein to a Mg2+-dependent FAD pdiphosphatase (Ftp_Tp-like, EC 3.6.1.18). The Ftp_EcY60A protein variant binds FAD, rapidly hydrolyzes it, and the product FMN dissociates. But the mutant also retains its Mg2+-dependent FMN transferase (EC 2.7.1.180) activity on the protein substrate. As the site of attack for the FMN transferase reaction is the beta-phosphate of the FAD, and given the large distance between the two metals in the ADP-inhibited Ftp_EcY60N structure, it is reasonable to expect that only metal site 2 requires a Mg2+ ion for this activity) [Escherichia coli]
pH optimum: 7.5 (assay at) [Treponema pallidum, Escherichia coli, Vibrio cholerae serotype O1]
Temperature optimum: 30 °C (assay at) [Escherichia coli]; 37 °C (assay at) [Treponema pallidum, Escherichia coli, Vibrio cholerae serotype O1]
Crystal structure: analysis of X-ray crystal structure of the Vibrio cholerae Nqr complex and structures of several purified components of the complex, PDB IDs 4U9S and 4P6V [Vibrio cholerae serotype O1]; purified Ftp_Ec mutant variant Y60N complexed with ADP, hanging drop vapor diffusion method, mixing of 0.004 ml of 20 mg/ml protein in Tris, pH 7.5, and 20 mM NaCl, with 0.04 ml of reservoir solution containing 0.2 M NH4NO3, and 20% w/v PEG 3350, and 0.001 ml of 50 mM MgCl2, and 0.001 ml of 50 mM ADP, 20°C, X-ray diffraction structure determination and analysis at 1.85 A resolution, molecular replacement and modelling [Escherichia coli]; purified recombinant wild-type enzyme Ftp_Ec, mutant E169K, and mutant Y60N bound to ADP, hanging drop vapor diffusion method, mixing of 0.004 ml of 20 mg/ml protein in 20 mM Tris, pH 7.5, and 20 mM NaCl, with 0.004 ml of reservoir solution containing 0.2 M NH4NO3 and 20% w/v PEG 3350 for the wild-type, and 25% w/v PEG 1500, 0.1 M MIB (malonate, imidazole and boric acid), pH 5.0 for the mutant, 20°C, X-ray diffraction structure determination and analysis at 1.75-1.88 A resolution [Escherichia coli]
Names used: AbpE [Escherichia coli]; apbE [Treponema pallidum, Escherichia coli, Vibrio cholerae serotype O1]; flavin-trafficking protein [Escherichia coli]; FMN transferase [Treponema pallidum, Escherichia coli, Vibrio cholerae serotype O1]; Ftp [Treponema pallidum, Escherichia coli, Vibrio cholerae serotype O1]; Ftp_Ec [Escherichia coli]; Mg2+-dependent FMN transferase [Treponema pallidum, Escherichia coli, Vibrio cholerae serotype O1]; cf. EC 3.6.1.18 [Treponema pallidum, Escherichia coli, Vibrio cholerae serotype O1]; protein-dependent FMN transferase [Treponema pallidum, Escherichia coli, Vibrio cholerae serotype O1]

Bertsova, Y.V.; Serebryakova, M.V.; Anashkin, V.A.; Baykov, A.A.; Bogachev, A.V. Mutational analysis of the flavinylation and binding motifs in two protein targets of the flavin transferase ApbE (2019), FEMS Microbiol. Lett., 366, fnz252 .
Organisms: Klebsiella pneumoniae
Protein: A0A0C7KIE8
Natural substrates and products: FAD + [Klebsiella pneumoniae cytoplasmic fumarate reductase]-L-threonine -> [Klebsiella pneumoniae cytoplasmic fumarate reductase]-FMN-L-threonine + AMP; FAD + [protein]-L-threonine -> [protein]-FMN-L-threonine + AMP
Substrates and products: FAD + [NqrC subunit of Vibrio harveyi Na+-translocating NADH:quinone oxidoreductase]-L-threonine -> [NqrC subunit of Vibrio harveyi Na+-translocating NADH:quinone oxidoreductase]-FMN-L-threonine + AMP; FAD + [protein]-L-serine -> [protein]-FMN-L-serine + AMP (45-90% activity compared to threonine as acceptor with wild-type and mutant enzymes); FAD + [protein]-L-threonine -> [protein]-FMN-L-threonine + AMP (preferred substrate); Klebsiella pneumoniae ApbE can modify both threonine and serine residues in the position 447 of FRD resulting in their similar activities, although serine is modified less readily
Function: evolution (FMN residue attached through a phosphoester bond is found in three types of protein architectures-prokaryotic FMN bind and NQR2 RnfD RnfE (PF03116) domains and an about 50-residue N-terminal extension of the ApbE domain in eukaryotic NADH:fumarate oxidoreductases. These three architectures are non-homologous, and their sequences have nothing in common, except for a short motif around the flavinylated residue. The motif common to all three flavinylated architectures can be depicted as Dxx(s/t)(g/s)At/s, where the last residue is the flavin acceptor. It is threonine in all characterized proteins of the first two groups, but it is sporadically replaced by serine in 3.5-5% of their putative homologues); malfunction (the replacement of the flavin acceptor threonine with alanine completely abolishes the modification reaction, whereas the replacements of conserved aspartate and serine had only minor effects. Effects of other substitutions, including replacing the acceptor threonine with serine, (a 10-55% decrease in the flavinylation degree). Replacements of conserved leucine and threonine residues in the binding pocket that accommodates FMN residue still allows appreciable flavinylation of the NqrC subunit of Vibrio harveyi Na+-translocating NADH:quinone oxidoreductase, despite a profound weakening of the isoalloxazine ring binding and an increase in its exposure to solvent); the flavinylation motif of FRD, D-6A-5I-4S-3G-2A-1T0S+1 Q+2S+3 (zero position corresponds to Thr447 in the amino acid sequence), is mostly typical of FMN bind domain; physiological function (many flavoproteins belonging to three domain types contain an FMN residue linked through a phosphoester bond to a threonine or serine residue found in a conserved seven-residue motif. The flavinylation reaction is catalyzed by a specific enzyme, ApbE, which uses FAD as a substrate)
Localisation: cytoplasm
Variants: replacement of non-Ala residues in the positions 0, -2, -3 and -6 by Ala, and Ala-1 by Val. Keeping in mind that the position +2 is occupied by a non-typical Gln in FRD, this residue is also replaced by Ala
Cloning: gene apbE1, frd-apbE operon, recombinant expression in Escherichia coli strain BW25113, ApbE and its target protein are coproduced in the cytoplasm of the recombinant cells
Names used: apbE; apbE_2; flavin transferase; FRD; frd-apbE

Fang, X.; Liang, P.; Raba, D.; Rosas-Lemus, M.; Chakravarthy, S.; Tuz, K.; Juárez, O. Kinetic characterization of Vibrio cholerae ApbE substrate specificity and regulatory mechanisms (2017), PLoS ONE, 12, e0186805 .
Organisms: Vibrio cholerae
Protein: A0A0F4FI39
Natural substrates and products: FAD + [protein]-L-threonine -> [protein]-FMN-L-threonine + AMP; FAD + [Vibrio cholerae protein NqrC]-L-threonine -> [Vibrio cholerae protein NqrC]-FMN-L-threonine + AMP
Substrates and products: FAD + [Vibrio cholerae protein NqrC]-L-threonine -> [Vibrio cholerae protein NqrC]-FMN-L-threonine + AMP (conserved Lys207 in NqrC can account for the pH dependency); substrate specificity, overview. FAD cannot be substituted by FMN
Metals and ions: Cd2+ (highly activates by 4fold); Co2+ (activates); Mg2+ (required for catalysis, Mg2+ does not play a major role in stabilizing the interaction of the protein with FAD, Mg2+ in the preferred divalent cation); Mn2+ (activates); divalent cations are essential for ApbE activity, and their removal by EDTA abolishes the activity. ApbE is also able to use other divalent cations, such as Mn2+ and Co2+, obtaining a similar activity compared to Mg2+. The coordination sphere of ApbE enzymes largely determines the specificity of the enzyme for the divalent cation
Activators (+): ADP (ADP does not inhibit the transfer reaction, but significantly activates it by 6fold)
Inhibitors (-): AMP (1 mM of AMP has no effect on the activity, but a higher concentration (10 mM), produces a slight inhibition); ATP (1 mM of ATP has no effect on the activity, but a higher concentration (10 mM), produces a slight inhibition); Ba2+; Ca2+; EDTA; FMN (1 mM of FMN has no effect on the activity, but a higher concentration (10 mM), produces a slight inhibition); n-dodecyl-beta-D-maltopyranoside (0.05% n-dodecyl-beta-D-maltopyranoside causes 20% inhibition of the enzyme); Zn2+
KM: ApbE activity is highly sensitive to FAD, and is saturated at 0.001 mM; 0.00006 mM for FAD (pH 9.0, 22°C, recombinant wild-type enzyme); 0.1 mM for [Vibrio cholerae protein NqrC]-L-threonine (above, pH 9.0, 22°C, recombinant wild-type enzyme)
Function: evolution (ApbE is a member of a family of flavin transferases that incorporates flavin mononucleotide (FMN) to subunits of diverse respiratory complexes, which fulfill important homeostatic functions. Enzyme residue His257 is absolutely conserved in the family); physiological function (substrate specificity and regulatory mechanisms, overview. Residue H257 is the residue whose deprotonation controls the activity, it plays an important role in the catalytic mechanism of ApbE. Residue His257 is indeed essential for catalysis, but not for substrate binding)
Localisation: periplasm
Variants: H257G (site-directed mutagenesis, the mutant's flavin transfer activity is abolished. After reconstitution, the H257G shows a FAD:protein ratio nearly identical to the wild-type)
Subunits: monomer (1 * 37000, about, recombinant enzyme, SDS-PAGE)
Molecular weight: 37000 Da (recombinant enzyme, gel filtration)
pH optimum: 6-9 (broad optimum)
Temperature optimum: 22 °C (assay at room temperature)
Cloning: gene apbE, recombinant overexpression of C-terminally His6-tagged wild-type and mutant enzymes in Escherichia coli. The recombinant protein does not contain the leader sequence (first 17 amino acids), and it is obtained as a cytosolic protein, although it is naturally localized in the periplasmic space
Purification: recombinant His6-tagged wild-type ApbE and mutants from Escherichia coli by ultrafiltration, nickel affinity chromatography, cation chromatography, and gel filtration, to homogeneity
Names used: apbE; flavin transferase